O-phosphonatoethanaminium(1-) (Homo sapiens): relations recorded in Recon X
The pairs below are inferred automatically from reactions and complexes. Any citations are for those, not for the pair itself.

O-phosphonatoethanaminium(1-) is produced from N-methylethanolaminium phosphate(1-) [PMID 2403362]; S-adenosyl-L-homocysteine [PMID 2403362]; ethanolaminium(1+); sphinganine 1-phosphate(1-) [PMID 11018465, 14570870]; sphingosine 1-phosphate(1-) [PMID 2061324, 5432798, 11018465, 14570870].
O-phosphonatoethanaminium(1-) is used to produce CDP-ethanolamine(1-); N-methylethanolaminium phosphate(1-) [PMID 2403362]; S-adenosyl-L-homocysteine [PMID 2403362]; acetaldehyde [PMID 5498429]; ammonium [PMID 5498429]; ethanolaminium(1+) [PMID 15175005]; sphinganine 1-phosphate(1-) [PMID 2061324, 5432798, 11018465].
O-phosphonatoethanaminium(1-) reacts with CTP(4-); S-adenosyl-L-methionine [PMID 2403362]; hexadecanal [PMID 2061324, 5432798, 11018465].